# Microhydranencephaly
KEGG disease H01870
Category: Congenital malformation

Microhydranencephaly (MHAC) is a serious developmental brain anomaly characterized by microcephaly with severe reduction of brain hemispheres and intracranial space filled with cerebrospinal fluid without signs of intracranial hypertension. In the patients with MHAC, homozygous mutations in NDE1 gene have been identified.

## Genes
* NDE1 (nudE neurodevelopment protein 1)

## Networks
* Regulation of kinetochore-microtubule interactions (nt06515)
* Cytoskeleton in neurons (nt06541)

## Classification
* Human diseases in ICD-11 classification > 20 Developmental anomalies > Structural developmental anomalies primarily affecting one body system > Structural developmental anomalies of the nervous system > LA05  Cerebral structural developmental anomalies
* Pathway-based classification of diseases > Cellular process > nt06515  Regulation of kinetochore-microtubule interactions
* Pathway-based classification of diseases > Cellular process > nt06541  Cytoskeleton in neurons

## Cross-references
* ICD-11: LA05.62
* MeSH: C537555
* OMIM: 605013

## References
* Russell LJ et al. In utero brain destruction resulting in collapse of the fetal skull, microcephaly, scalp rugae, and neurologic impairment: the fetal brain disruption sequence. Am J Med Genet 17:509-21 (1984) PMID:6702901
* Guven A et al. Novel NDE1 homozygous mutation resulting in microhydranencephaly and not microlyssencephaly. Neurogenetics 13:189-94 (2012) doi:10.1007/s10048-012-0326-9
* Behunova J et al. Familial microhydranencephaly, a family that does not map to 16p13.13-p12.2: relationship with hereditary fetal brain degeneration and fetal brain disruption sequence. Clin Dysmorphol 19:107-18 (2010) doi:10.1097/MCD.0b013e32833946e9
